6-Oxo-2-hydroxy-7-(4'-chlorophenyl)-3,8,8,8-tetrachloroocta-2E,4E- dienoate (cpd04055) in ModelSEED biochemistry

formula C14H8Cl5O4, charge -1, mass 415.0; SMILES O=C([O-])/C(O)=C(Cl)/C=C\C(=O)C(c1ccc(Cl)cc1)C(Cl)(Cl)Cl; InChIKey HXBWHTRCTIAYBX-ZCRLHDOISA-M

Synonyms: 6-Oxo-2-hydroxy-7-(4'-chlorophenyl)-3,8,8,8-tetrachloroocta-2E,4E-dienoate

KEGG C06651

Formed in:
- O2 + 2,3-Dihydroxy DDT => H+ + 6-Oxo-2-hydroxy-7-(4'-chlorophenyl)-3,8,8,8-tetrachloroocta-2E,4E- dienoate (rxn03570, EC 1.13.11.-)
- 4-Chlorobenzoate => 6-Oxo-2-hydroxy-7-(4'-chlorophenyl)-3,8,8,8-tetrachloroocta-2E,4E- dienoate (rxn03769)